Olfr1008 (MGI:MGI:3030842)
GO-CAM causal activity model. Organism: Mus musculus.

Annotated activities:
- Or8k16 acts causally upstream of or within sensory perception of smell [sequence alignment: PMID 14611657]
- Or8k16 acts causally upstream of or within G protein-coupled receptor signaling pathway [sequence alignment: PMID 14611657]
- Or8k16 has olfactory receptor activity [sequence alignment: PMID 14611657]
Other statements:
- Or8k16 (located in membrane) [sequence alignment: PMID 14611657]